Carbon fixation pathways in prokaryotes in an organism that the file does not name
Subsystem of OptFlux repository model iCyn731, a genome-scale metabolic model of an organism that the file does not name. It holds 1 reaction and 2 genes.
The model file names no subsystems; reactions are grouped by the subsystem or pathway that their identifiers have in BiGG, VMH, KEGG or MetaCyc, so a group may be only a fragment of its pathway.

1. Succinate:(acceptor) oxidoreductase, EC 1.3.99.1
   FAD + Succinate → FADH2 + Fumarate  (cytosol)
   Genes: Cyan7425_1283 and Cyan7425_1569